MNXR194629: steroid C-25 hydroxylase

Reaction: AH2 (MNXM1105763) + 25-hydroxy 3-oxocholestane (MNXM1128601) = A (MNXM35) + 3-oxocholestane (MNXM736156) + H2O (WATER)
Not balanced or not checked.
Compounds:
- AH2 (MNXM1105763; chebi:17499), H4*, charge 0, SMILES [H][*]([H])([H])[H]
- 25-hydroxy 3-oxocholestane (MNXM1128601; chebi:167167), C27H46O2, charge 0, SMILES C[C@H](CCCC(C)(C)O)[C@H]1CC[C@H]2[C@@H]3CCC4CC(=O)CC[C@]4(C)[C@H]3CC[C@]12C
- A (MNXM35; chebi:13193), H4*, charge 0, SMILES [H][*]([H])([H])[H]
- 3-oxocholestane (MNXM736156; chebi:167166), C27H46O, charge 0, SMILES CC(C)CCC[C@@H](C)[C@H]1CC[C@H]2[C@@H]3CCC4CC(=O)CC[C@]4(C)[C@H]3CC[C@]12C
- H2O (WATER; mnx:WATER), H2O, charge 0, SMILES [H]O[H]
EC numbers: 1.17.99.10 (steroid C-25 hydroxylase)

The same reaction in each source database:
- Rhea 66584: 3-oxocholestane + A + H2O = 25-hydroxy 3-oxocholestane + AH2
